A lipid-related gene of Danio rerio (LIPID MAPS Proteome Database).

Similarity: Belongs to the PDGF/VEGF growth factor family.
GO function: platelet-derived growth factor receptor binding (IBA)
GO process: blood coagulation (IBA); multicellular organismal development (IEP); platelet-derived growth factor receptor signaling pathway (IBA); positive regulation of cell division (IEA); positive regulation of cell migration (IBA); positive regulation of cell proliferation (IBA); positive regulation of ERK1 and ERK2 cascade (IBA); positive regulation of MAP kinase activity (IBA); positive regulation of phosphatidylinositol 3-kinase signaling (IBA); positive regulation of protein autophosphorylation (IBA)
GO component: extracellular space (IBA); membrane (IEA)
Domains: Cystine-knot_cytokine; PDGF/VEGF_dom; PDGF_N

Name of this entry: pdgfaa, platelet-derived growth factor alpha a (Danio rerio).